Ortholog: spore coat assemly protein
KEGG ortholog K06436
Symbol: yabG

Genes in model organisms:
- Bacillus subtilis subsp. subtilis 168: yabG
